Candidate Homo sapiens genes, from OCR of the figure and alias matching: CDT1, WEE1, DEPTOR, MTOR

Caption: Proposed cytotoxic mechanisms of NEDDylaton inhibition in human malignancies. With inhibition of NEDD8 conjugation pathway, certain critical CRL substrates will accumulate and will lead to cancer cell death. Major proteins identified to induce cell death include cell cycle licensing factor Cdt1; cyclin-dependent kinase inhibitor p21; a negative regulator of entry into mitosis WEE1; mTOR pathway inhibitor Deptor 1; NFκB pathway inhibitor IκB. Due to distinct cellular context, different mechanisms were proposed in different cancer cell lines tested with MLN4924
Paper: Targeting cullin-RING ligases for cancer treatment: rationales, advances and therapeutic implications. Shuju Wu, et al. Cytotechnology. 2016 Jan;68(1):1-8. PMC4698256, Fig. 1
Pathway figure: Proposed cytotoxic mechanisms of NEDDylaton inhibition in human malignancies
